Organism: Homo sapiens
Source: HGNC, mainclass

Members (18):
ADIPOQ, C1QL1, C1QL2, C1QL3, C1QL4, C1QTNF1, C1QTNF12, C1QTNF2, C1QTNF3, C1QTNF4, C1QTNF5, C1QTNF6, C1QTNF7, C1QTNF8, C1QTNF9, C1QTNF9B, ERFE, OTOL1

Category: C1q and TNF related